Caption: Biosynthesis of bacillimidazoles. (a) Isotopic labeling of bacillimidazoles C (3) and E (5). Carbons highlighted with bold bonds and red spheres showed high levels of 13C incorporation. (b) Proposed biosynthetic pathway to compounds 1–6 calls for enzymatic production of tryptamine, phenethylamine and 2,3-butanedione (from glucose); all subsequent steps may proceed spontaneously.
Paper: Bacillimidazoles A−F, Imidazolium-Containing Compounds Isolated from a Marine Bacillus. Jia-Xuan Yan, et al. Mar Drugs. 2022 Jan;20(1):43. PMC8779896, F4
Pathway figure: Bacillimidazoles A−F, Imidazolium-Containing Compounds Isolated from a Marine Bacillus
